EC 3.4.21.113: pestivirus NS3 polyprotein peptidase (BRENDA) (part 1 of 2)
Reaction: Leu is conserved at position P1 for all four cleavage sites. Alanine is found at position P1' of the NS4A-NS4B cleavage site, whereas serine is found at position P1' of the NS3-NS4A, NS4B-NS5A and NS5A-NS5B cleavage sites
Class: Hydrolases > Acting on peptide bonds (peptidases) > Serine endopeptidases
Synonyms: border disease virus NS3 endopeptidase, BVD NS3 endopeptidase, BVDV NS3 endopeptidase, classical swine fever virus NS3 endopeptidase, CSFV NS3 endopeptidase, flavivirus NS3 protease, nonstructural protein 3, nonstructural protein NS3, NS2B/NS3 protease, NS3, NS3 protease, NS3 protein, NS3 proteinase, NS3 serine protease, NS3-SP, NS3prohelx, P80pestivirus P80 protein, S31.001, viral diarrhea virus endopeptidase, WNV NS2B/NS3

Protein:
- Bovine viral diarrhea virus 1, Bovine viral diarrhea virus 1 CP7, Hepacivirus C, West Nile virus [Tautz 1997, Tautz 2000, Chen 2006, Wiskerchen 1991, Zuo 2007, Li 2007, Chen 2008, Bogen 2006, Condotta 2010, Lim 2011]
- NADL strain; Bovine viral diarrhea virus 1, Bovine viral diarrhea virus 1 NADL [Xu 1997]
- genotype 1a, version H77; Hepacivirus C [Beran 2007]
- P19712; Classical swine fever virus [Lamp 2013, Riedel 2012]
- Q01499; Bovine viral diarrhea virus 1, Bovine viral diarrhea virus 1 SD-1 [Deng 1992]
- Q3HM13; West Nile virus [Chernov 2008]
- Q5U8X5 (CSFV, a pestivirus); Classical swine fever virus [Zheng 2017, Dubrau 2017]

Natural substrates and products:
- autocatalytic intramolecular cleavages of the enzyme, overview. Intramolecular cleavage of the peptide bond occurs between Leu1781 and Met1782 is required for activity, but cleavage of the Leu1748/Lys1749 peptide bond yields a proteolytically inactive NS3 fragment; Classical swine fever virus [Lamp 2013]
- pestiviral NS3 is a multifunctional molecule possessing protease, NTPase, and helicase activity; Classical swine fever virus [Riedel 2012]
- the NS3 protease of West nile virus has a cleavage sequence preference of (K/R)R-GG; West Nile virus [Condotta 2010]
- the enzyme is a natural protease-helicase fusion protein, structure-function analysis, overview; Classical swine fever virus [Zheng 2017]
- bovine viral diarrhea virus polyprotein + H2O -> ? (pestivirus P80 protein is a viral proteinase responsible for nonstructural polyprotein cleavage events); Bovine viral diarrhea virus 1 [Wiskerchen 1991]
- bovine viral diarrhea virus polyprotein + H2O -> ? (the enzyme is required for pestivirus replication. The enzyme is required for processing at nonstructural protein sites 3/4A, 4A/4B, 4B/5A and 5A/5B but not for cleavage at the junction between NS2 and NS3. A conserved Leu is found at the P1 position of all four cleavage sites, followed by either Ser (3/4A, 4B5A, and 5A/5B sites) or Ala (4A/4B site) at the P1' position); Bovine viral diarrhea virus 1, Bovine viral diarrhea virus 1 NADL [Xu 1997]
- DPNRKRGWPA + H2O -> DPNRKR + GWPA; West Nile virus [Condotta 2010]
- DSSTKRGGSW + H2O -> DSSTKR + GGSW (preferred substrate, 33.5% cleavage, the active protease is able to cleave the substrate at the endoplasmic reticulum membrane in Huh-7 cells); West Nile virus [Condotta 2010]
- FASGKRSQIG + H2O -> FASGKR + SQIG; West Nile virus [Condotta 2010]
- KPGLKRGGAK + H2O -> KPGLKR + GGAK (preferred substrate, 34.5% cleavage); West Nile virus [Condotta 2010]
- LQYTKRGGVL + H2O -> LQYTKR + GGVL; West Nile virus [Condotta 2010]
- non-structural protein 4-5 + H2O -> ? (in trans-cleavage assays using NS4-5 as a substrate, NS3p acts as a fully functional protease that is able to process the polyprotein); Classical swine fever virus [Lamp 2013]
- Pyr-RTKR-7-amido-4-methylcoumarin + H2O -> Pyr-RTKR + 7-amino-4-methylcoumarin; West Nile virus [Lim 2011]

Substrates and products:
- His1678, Asp1686 and Ser1752 constitute the catalytic triad; Bovine viral diarrhea virus 1 [Tautz 2000]
- the S1 pocket of the active site to accommodate the P1 residue (i.e., the immediate N-terminal residue of the cleavage site) is relatively deep and small, with a primarily hydrophobic environment, similar to the S1 pocket of HCV NS3. In contrast, the flavivirus NS3 P1 site is relatively flat and spacious but not as hydrophobic, substrate specificity, overview; Classical swine fever virus [Zheng 2017]
- bovine viral diarrhea virus polyprotein + H2O -> ? (Leu at P1 is the only position conserved for all cleavage sites. At P1' alanine is found at the NS4A-NS4B site, whereas serine residues at this position at the NS3/NS4A, NS4B-NS5A, and NS5A/NS5B cleavage sites. For all cleavage sites the amino acids found at P1 and P1' are conserved for different genotypes of pestiviruses, despite the high degree of sequence variation found between these viruses); Bovine viral diarrhea virus 1, Bovine viral diarrhea virus 1 CP7 [Tautz 1997]
- bovine viral diarrhea virus polyprotein + H2O -> ? (cleavages leading to the release of NS4A, NS4B, NS5A, and NS5B); Bovine viral diarrhea virus 1 [Tautz 2000]
- bovine viral diarrhea virus polyprotein + H2O -> ? (the enzyme is required for processing at nonstructural protein sites 3/4A, 4A/4B, 4B/5A and 5A/5B but not for cleavage at the junction between NS2 and NS3. A conserved Leu is found at the P1 position of all four cleavage sites, followed by either Ser (3/4A, 4B5A, and 5A/5B sites) or Ala (4A/4B site) at the P1' position); Bovine viral diarrhea virus 1, Bovine viral diarrhea virus 1 NADL [Xu 1997]
- pGlu-Arg-Thr-Lys-Arg-7-amido-4-methylcoumarin + H2O -> ?; West Nile virus [Chernov 2008]

Cofactors:
- the presence of the upstream virus-encoded NS2B cofactor is required for NS3 proteinase to exhibit its functional activity; West Nile virus [Chernov 2008]

Activators (+):
- cofactor required for cleavage at the 4B/5A and 5A/5B sites; Bovine viral diarrhea virus 1 [Xu 1997]
- protease domain of the NS3 protein greatly enhances both the direct and functional binding of RNA to NS3. Electrostatics play an important role in this process, protease domain is the most positively charged region of the NS3 protein and it provides an electrostatic potential that exceeds even that of the positively charged ATPase site on the protein. Protease domain is required for RNA unwinding by NS3; Hepacivirus C [Beran 2007]
- the central region of NS4A represents the cofactor domain; Bovine viral diarrhea virus 1 [Tautz 2000]

Inhibitors (-):
- salidroside shows no activity up to 0.1 mM; Hepacivirus C [Zuo 2007]
- specific allosteric contribution from the interaction interface between NS3 helicase and the protease domain; Hepacivirus C [Beran 2007]
- two galloyl residues at 3 and 4 positions of glucopyranose ring of inhibitors are predicted to interact with Ser139, Gly137, Ala157, and Asp81 by hydrogen bond interaction and with Ala156 and Hie57 by hydrophobic interaction and to be essential for the activities of the series of inhibitors; Hepacivirus C [Li 2007]
- (1S,5R)-6,6-dichloro-3-[cyclohexyl[[[(1,1-dimethylethyl)amino]carbonyl]amino]acetyl]-N-[1-[1,2-dioxo-2-(2-propenylamino)ethyl]butyl]-3-azabicyclo[3.1.0]hexan-2(S)-carboxamide; Hepacivirus C [Chen 2008]
- (2-[3-[(12-cyclohexyl-11,14-dioxo-2,6-dioxa-10,13-diazatricyclo-[14.3.1.17,10]henicosa-1(19),16(20),17-triene-9-carbonyl)amino]-2-oxohexanoylamino]acetylamino)phenylacetic acid; Hepacivirus C [Chen 2006]
- (2-[3-[(12-cyclohexyl-11,14-dioxo-2,6-dioxa-10,13-diazatricyclo-[14.3.1.17,10]henicosa-1(19),16(20),17-triene-9-carbonyl)amino]-2-oxohexanoylamino]acetylamino)phenylacetic acid tert-butyl ester; Hepacivirus C [Chen 2006]
- (2-[3-[(12-cyclohexyl-5,5-dimethyl-11,14-dioxo-2,6-dioxa-10,-13-diazatricyclo[14.3.1.17,10]henicosa-1(19),16(20),17-triene-9-carbonyl)amino]-2-oxohexanoylamino]acetylamino)phenylacetic acid tert-butyl ester; Hepacivirus C [Chen 2006]
- 1,1-dimethylethyl [1(S)-[[(1R,5S)-2(S)-[[[1-(cyclopropylmethyl)-3-[[2-[[2-(dimethylamino)-2-oxo-1(S)-phenylethyl]-amino]-2-oxoethyl]amino]-2,3-dioxopropyl]amino]carbonyl]-6,6-dimethyl-3-azabicyclo[3.1.0]hexan-3-yl]carbonyl]-2,2-dimethylpropyl]carbamate (SCH446211, potent ketoamide inhibitor. Has low oral bioavailability in rats and monkeys, but its subcutaneous pharmacokinetic profile is remarkable, with high AUC and 100% bioavailability in both species); Hepacivirus C [Bogen 2006]
- 1,1-dimethylethyl [1(S)-[[(1R,5S)-2(S)-[[[1-[2-[[2-[[2-(dimethylamino)-2-oxo-1(S)-phenylethyl]amino]-2-oxoethyl]-amino]-1,2-dioxoethyl]-4,4,4-trifluorobutyl]amino]carbonyl]-6,6-dimethyl-3-azabicyclo[3.1.0]hexan-3-yl]carbonyl]-2,2-dimethylpropyl]carbamate; Hepacivirus C [Bogen 2006]
- 1,1-dimethylethyl [1(S)-[[(1R,5S)-2-[[[1-[2-[[2-[[2-(dimethylamino)-2-oxo-1(S)-phenylethyl]amino]-2-oxoethyl]amino]-1,2-dioxoethyl]pentyl]amino]carbonyl]-6,6-dimethyl-3-azabicyclo-[3.1.0]hexan-3-yl]carbonyl]-2,2-dimethylpropyl]carbamate; Hepacivirus C [Bogen 2006]
- 1,1-dimethylethyl [1-cyclohexyl-2-[(1S,5R)-6,6-dichloro-2(S)-[[[1-[1,2-dioxo-2-(2-propenylamino) ethyl]butyl]-amino]carbonyl]-3-azabicyclo[3.1.0]hexan-3-yl]-2-oxoethyl]carbamate; Hepacivirus C [Chen 2008]
- 1,1-dimethylethyl [2-[(1S,5R)-2(S)-[[[1-(2-amino-1,2-dioxoethyl)butyl]amino]carbonyl]-6,6-dichloro-3-azabicyclo[3.1.0]hexan-3-yl]-1(S)-cyclohexyl-2-oxoethyl]-carbamate; Hepacivirus C [Chen 2008]
- 1,1-dimethylethyl[1-cyclohexyl-2-[(1S,5R)-6,6-dichloro-2(S)-[[[1-[2-[[2-[[2-(dimethylamino)-2-oxo-1(S)-phenylethyl]amino]-2-oxoethyl]amino]-1,2-dioxoethyl]-butyl]amino]carbonyl]-3-azabicyclo[3.1.0]hexan-3-yl]-2-oxoethyl]carbamate; Hepacivirus C [Chen 2008]
- 1,3,4-tri-O-galloyl-beta-D-glucose (polyphenol compound from Saxifraga melanocentra); Hepacivirus C [Li 2007]
- 1,3,6-tri-O-galloyl-beta-D-glucose (polyphenol compound from Terminalia chebula); Hepacivirus C [Li 2007]
- 1-O-(3-O-galloylgalloyl)-2,3,4-tri-O-galloyl-beta-D-glucose (polyphenol compound from Saxifraga melanocentra); Hepacivirus C [Li 2007]
- 11-cyclohexyl-10,13-dioxo-2,5-dioxa-9,12-diazatricyclo[13.3.1.16,9]icosa-1(18),15(19),16-triene-8-carboxylic acid ((([1-(dimethylcarbamoylphenylmethyl)carbamoyl]methyl)aminooxalyl)-butyl)amide; Hepacivirus C [Chen 2006]
- 12-cyclohexyl-11,14-dioxo-2,6-dioxa-10,13-diazatricyclo[14.3.1.17,10]henicosa-1(19),16(20),17-triene-9-carboxylic acid ((([1-(cyanophenylmethyl)carbamoyl]methyl)aminooxalyl)butyl)-amide; Hepacivirus C [Chen 2006]
- 12-cyclohexyl-11,14-dioxo-2,6-dioxa-10,13-diazatricyclo[14.3.1.17,10]henicosa-1(19),16(20),17-triene-9-carboxylic acid ((([1-(dimethylcarbamoylphenylmethyl)carbamoyl]methyl)aminooxalyl)butyl)amide (very potent inhibitor, S-isomer and R-isomer); Hepacivirus C [Chen 2006]
- 12-cyclohexyl-11,14-dioxo-2,6-dioxa-10,13-diazatricyclo[14.3.1.17,10]henicosa-1(19),16(20),17-triene-9-carboxylic acid (([1-(2-hydroxy-1-phenylethylcarbamoyl)methyl]aminooxalyl)butyl)-amide; Hepacivirus C [Chen 2006]
- 12-cyclohexyl-11,14-dioxo-2-oxa-6-thia-10,13-diazatricyclo-[14.3.1.17,10]henicosa-1(19),16(20),17-triene-9-carboxylic acid((([1-(dimethylcarbamoylphenylmethyl)carbamoyl]methyl)aminooxalyl)butyl)amide; Hepacivirus C [Chen 2006]
- 12-cyclohexyl-5,5-dimethyl-11,14-dioxo-2,6-dioxa-10,13-diazatricyclo[14.3.1.17,10]henicosa-1(19),16(20),17-triene-9-carboxylic acid ((([1-(dimethylcarbamoylphenylmethyl)carbamoyl]-methyl)aminooxalyl)butyl)amide; Hepacivirus C [Chen 2006]
- 12-cyclohexyl-5,5-dimethyl-11,14-dioxo-2,6-dioxa-10,13-diazatricyclo[14.3.1.17,10]henicosa-1(19),16(20),17-triene-9-carboxylic acid (1-allylaminooxalylbutyl)amide (97% orally bioavailable); Hepacivirus C [Chen 2006]
- 12-cyclohexyl-5,5-dimethyl-11,14-dioxo-2,6-dioxa-10,13-diazatricyclo[14.3.1.17,10]henicosa-1(19),16(20),17-triene-9-carboxylic acid (1-aminooxalylbutyl)amide; Hepacivirus C [Chen 2006]
- 12-cyclohexyl-6,6,11,14-tetraoxo-2-oxa-6lambda6-thia-10,13-diazatricyclo[14.3.1.17,10]henicosa-1(19),16(20),17-triene-9-carboxylic acid ((([1-(dimethylcarbamoylphenylmethyl)carbamoyl]methyl)-aminooxalyl)butyl)amide; Hepacivirus C [Chen 2006]
- 12-indan-2-yl-11,14-dioxo-2,6-dioxa-10,13-diazatricyclo[14.3.1.17,10]henicosa-1(19),16(20),17-triene-9-carboxylic acid ((([1-(dimethylcarbamoylphenylmethyl)carbamoyl]methyl)aminooxalyl)butyl)amide; Hepacivirus C [Chen 2006]
- 12-isopropyl-5,5-dimethyl-11,14-dioxo-2,6-dioxa-10,13-diazatricyclo[14.3.1.17,10]henicosa-1(19),16(20),17-triene-9-carboxylic acid ((([1-(dimethylcarbamoylphenylmethyl)carbamoyl]-methyl)aminooxalyl)butyl)amide; Hepacivirus C [Chen 2006]
- 12-sec-butyl-5,5-dimethyl-11,14-dioxo-2,6-dioxa-10,13-diazatricyclo[14.3.1.17,10]henicosa-1(19),16(20),17-triene-9-carboxylic acid ((([1-(dimethylcarbamoylphenylmethyl)carbamoyl]-methyl)aminooxalyl)butyl)amide; Hepacivirus C [Chen 2006]
- 12-tert-butyl-11,14-dioxo-2,6-dioxa-10,13-diazatricyclo[14.3.1.17,10]henicosa-1(19),16(20),17-triene-9-carboxylic acid ((([1-(dimethylcarbamoylphenylmethyl)carbamoyl]methyl)aminooxalyl)butyl)amide; Hepacivirus C [Chen 2006]
- 12-tert-butyl-5,5-dimethyl-11,14-dioxo-2,6-dioxa-10,13-diazatricyclo[14.3.1.17,10]henicosa-1(19),16(20),17-triene-9-carboxylic acid ((([1-(dimethylcarbamoylphenylmethyl)carbamoyl]methyl)-aminooxalyl)butyl)amide; Hepacivirus C [Chen 2006]
- 2,2,2-trifluoro-1,1-dimethylethyl[2-[(1S,5R)-2(S)-[[[3-amino-1-(cyclobutylmethyl)-2,3-dioxopropyl]amino]-carbonyl]-6,6-dichloro-3-azabicyclo[3.1.0]hexan-3-yl]-1(S)-cyclohexyl-2-oxoethyl]carbamate; Hepacivirus C [Chen 2008]
- 2-methylpropyl [1(S)-[[(3aR,6aR)-4(S)-[[[1-[2-[[2-[[2-(dimethylamino)-2-oxo-1(S)-phenylethyl]amino]-2-oxoethyl]-amino]-1,2-dioxoethyl]butyl]amino]carbonyl]hexahydro-2,2-dimethyl-5H-furo[2,3-c]pyrrol-5-yl]carbonyl]-2,2-dimethylpropyl]carbamate; Hepacivirus C [Bogen 2006]
- 2-methylpropyl [1(S)-[[(3aR,6aS)-1(S)-[[[1-[2-[[2-[[2-(dimethylamino)-2-oxo-1(S)-phenylethyl]amino]-2-oxoethyl]-amino]-1,2-dioxoethyl]butyl]amino]carbonyl]hexahydro-5,5-dimethylcyclopenta[c]pyrrol-2(1H)-yl]carbonyl]-2,2-dimethylpropyl]carbamate; Hepacivirus C [Bogen 2006]
- 2-methylpropyl [1(S)-cyclohexyl-2-[2(S)-[[[1-[2-[[2-[[2-(dimethylamino)-2-oxo-1(S)-phenylethyl]amino]-2-oxoethyl]-amino]-1,2-dioxoethyl]butyl]amino]carbonyl]-6,6-dimethyl-3-azabicyclo[3.1.0]hex-3-yl]-2-oxoethyl]carbamate; Hepacivirus C [Bogen 2006]
- 2-methylpropyl [1-cyclohexyl-2-[2-[[[1-[2-[[2-[[2-(dimethylamino)-2-oxo-1-phenylethyl]amino]-2-oxoethyl]amino]-1,2-dioxoethyl]butyl]amino]carbonyl]-4(S)-[(1,1-dimethylethyl)thio]-1-pyrrolidinyl]-2-oxoethyl]carbamate; Hepacivirus C [Bogen 2006]
- 2-methylpropyl [1-cyclohexyl-2-[3(S)-[[[1-[2-[[2-[[2-(dimethylamino)-2-oxo-1-phenylethyl]amino]-2-oxoethyl]amino]-1,2-dioxoethyl]butyl]amino]carbonyl]-6,10-dithia-2-azaspiro[4.5]-decan-2-yl]-2-oxoethyl]carbamate; Hepacivirus C [Bogen 2006]
- 2-O-(4-O-galloylgalloyl)-1,3,4-tri-O-galloyl-beta-D-glucose (polyphenol compound from Rhodiola kirilowii); Hepacivirus C [Li 2007]
- 3,3'-digalloylprocyanidin B2 (nonpeptide inhibitor of NS3-SP from Rhodiola kirilowii. Methylation and acylation of hydroxyl groups cause a decrease of activity); Hepacivirus C [Zuo 2007]
- 3,3'-digalloylproprodelphinidin B2 (nonpeptide inhibitor of NS3-SP from Rhodiola kirilowii. Methylation and acylation of hydroxyl groups cause a decrease of activity); Hepacivirus C [Zuo 2007]
- 3,6-di-O-galloyl-beta-D-glucose (polyphenol compound from Saxifraga melanocentra); Hepacivirus C [Li 2007]
- 3-[2-(3-tert-butyl-ureido)-2-indan-2-yl-acetyl]-6,6-dichloro-3-aza-bicyclo[3.1.0]hexane-2-carboxylic acid(2-carbamoyl-1-cyclobutylmethyl-2-oxo-ethyl)-amide; Hepacivirus C [Chen 2008]
- 3-[2-(3-tert-butyl-ureido)-3,3-dimethyl-butyryl]-6,6-dichloro-3-aza-bicyclo[3.1.0]hexane-2-carboxylic acid(2-carbamoyl-1-cyclobutylmethyl-2-oxo-ethyl)-amide; Hepacivirus C [Chen 2008]
- 4-phenylphenacetyl-L-Lys-L-Lys-agmatine (competitive inhibitor); West Nile virus [Lim 2011]
- 5,5-dimethyl-11,14-dioxo-12-phenyl-2,6-dioxa-10,13-diazatricyclo[14.3.1.17,10]henicosa-1(19),16(20),17-triene-9-carboxylic acid ((([1-(dimethylcarbamoylphenylmethyl)carbamoyl]-methyl)aminooxalyl)butyl)amide; Hepacivirus C [Chen 2006]
- 5-cyclohexyl-3,6-dioxo-11,16-dioxa-4,7-diazatricyclo[15.3.1.17,10]-docosa-1(21),17,19-triene-8-carboxylic acid ((([1-(dimethylcarbamoylphenylmethyl)carbamoyl]methyl)aminooxalyl)butyl)-amide; Hepacivirus C [Chen 2006]
- 6,6-dichloro-3-[2-cyclohexyl-2-(3-cyclohexyl-ureido)-acetyl]-3-aza-bicyclo[3.1.0]hexane-2-carboxylic acid(2-carbamoyl-1-cyclobutylmethyl-2-oxo-ethyl)-amide; Hepacivirus C [Chen 2008]
- 6-benzenesulfonyl-12-cyclohexyl-11,14-dioxo-2-oxa-6,10,13-triazatricyclo[14.3.1.17,10]henicosa-1(19),16(20),17-triene-9-carboxylic acid ((([1-(dimethylcarbamoylphenylmethyl)carbamoyl]-methyl)aminooxalyl)butyl)amide; Hepacivirus C [Chen 2006]
- [1-[2-(2-carbamoyl-1-cyclobutylmethyl-2-oxo-ethylcarbamoyl)-6,6-dichloro-3-aza-bicyclo[3.1.0]hexane-3-carbonyl]-2,2-dimethyl-propyl]-carbamic acid tert-butyl ester (is the most promising of all inhibitors. Is more potent than SCH 503034. It has excellent potency in both enzyme and replicon assays. Demonstrates good overall pharmacokinetic profile with bioavailability above 10% in rat, monkey, and dog); Hepacivirus C [Chen 2008]
- [2-[2-(2-carbamoyl-1-cyclobutylmethyl-2-oxo-ethylcarbamoyl)-6,6-dichloro-3-aza-bicyclo[3.1.0]hex-3-yl]-1-indan-2-yl-2-oxo-ethyl]-carbamic acid tert-butyl ester; Hepacivirus C [Chen 2008]
- epicatechin-3-O-gallate (nonpeptide inhibitor of NS3-SP from Rhodiola kirilowii. Methylation and acylation of hydroxyl groups cause a decrease of activity); Hepacivirus C [Zuo 2007]
- epigallocatechin-3-O-gallate (nonpeptide inhibitor of NS3-SP from Rhodiola kirilowii. Methylation and acylation of hydroxyl groups cause a decrease of activity); Hepacivirus C [Zuo 2007]
- N-[(2-methylpropoxy)carbonyl]-(S)-tert-leucyl-N-[1(S)-[2-[[2-[[2-(dimethylamino)-2-oxo-1-phenylethyl]amino]-2-oxoethyl]-amino]-1,2-dioxoethyl]butyl]-4(R)-methyl-(S)-prolinamide; Hepacivirus C [Bogen 2006]
- N-[(2-methylpropoxy)carbonyl]-(S)-tert-leucyl-n-[1-[2-[[2-[[2-(dimethylamino)-2-oxo-1(S)-phenylethyl]amino]-2-oxoethyl]amino]-1,2-dioxoethyl]butyl]-4(R)-(1,1-dimethylethoxy)-(S)-prolinamide; Hepacivirus C [Bogen 2006]
- N-[(2-methylpropoxy)carbonyl]cyclohexylglucyl-N-[1-[2-[[2-[[2-(dimethylamino)-2-oxo-1(S)-phenylethyl]amino]-2-oxoethyl]-amino]-1,2-dioxoethyl]butyl]prolinamide; Hepacivirus C [Bogen 2006]
- N-[(2S)-6-amino-1-[(3S)-3-(carbamimidamidomethyl)pyrrolidin-1-yl]-1-oxohexan-2-yl]-N2-(biphenyl-4-ylacetyl)-L-lysinamide; West Nile virus [Lim 2011]
- N-acetyl-L-Lys-L-Lys-agmatine; West Nile virus [Lim 2011]
- N2-(biphenyl-4-ylacetyl)-L-lysyl-N-[(2E)-4-carbamimidamidobut-2-en-1-yl]-L-lysinamide; West Nile virus [Lim 2011]
- tert-butyl [(1S)-1-cyclohexyl-2-[(1S,5R)-6,6-dichloro-1-([4-cyclopropyl-1-[([[(1S)-3-(dimethylamino)-3-oxo-1-phenylpropyl]amino]methyl)amino]-3-oxobutyl]carbamoyl)-3-azabicyclo[3.1.0]hex-3-yl]-2-oxoethyl]carbamate; Hepacivirus C [Chen 2008]

Ki:
- 0.000002 mM for 1,1-dimethylethyl [1(S)-[[(1R,5S)-2(S)-[[[1-[2-[[2-[[2-(dimethylamino)-2-oxo-1(S)-phenylethyl]amino]-2-oxoethyl]-amino]-1,2-dioxoethyl]-4,4,4-trifluorobutyl]amino]carbonyl]-6,6-dimethyl-3-azabicyclo[3.1.0]hexan-3-yl]carbonyl]-2,2-dimethylpropyl]carbamate; Hepacivirus C [Bogen 2006]
- 0.0000038 mM for 1,1-dimethylethyl [1(S)-[[(1R,5S)-2(S)-[[[1-(cyclopropylmethyl)-3-[[2-[[2-(dimethylamino)-2-oxo-1(S)-phenylethyl]-amino]-2-oxoethyl]amino]-2,3-dioxopropyl]amino]carbonyl]-6,6-dimethyl-3-azabicyclo[3.1.0]hexan-3-yl]carbonyl]-2,2-dimethylpropyl]carbamate (SCH446211); Hepacivirus C [Bogen 2006]
- 0.000006 mM for 12-cyclohexyl-5,5-dimethyl-11,14-dioxo-2,6-dioxa-10,13-diazatricyclo[14.3.1.17,10]henicosa-1(19),16(20),17-triene-9-carboxylic acid ((([1-(dimethylcarbamoylphenylmethyl)carbamoyl]-methyl)aminooxalyl)butyl)amide; Hepacivirus C [Chen 2006]
- 0.000007 mM for 3-[2-(3-tert-butyl-ureido)-3,3-dimethyl-butyryl]-6,6-dichloro-3-aza-bicyclo[3.1.0]hexane-2-carboxylic acid(2-carbamoyl-1-cyclobutylmethyl-2-oxo-ethyl)-amide; Hepacivirus C [Chen 2008]
- 0.000007 mM for 5-cyclohexyl-3,6-dioxo-11,16-dioxa-4,7-diazatricyclo[15.3.1.17,10]-docosa-1(21),17,19-triene-8-carboxylic acid ((([1-(dimethylcarbamoylphenylmethyl)carbamoyl]methyl)aminooxalyl)butyl)-amide; Hepacivirus C [Chen 2006]
- 0.000007 mM for tert-butyl [(1S)-1-cyclohexyl-2-[(1S,5R)-6,6-dichloro-1-([4-cyclopropyl-1-[([[(1S)-3-(dimethylamino)-3-oxo-1-phenylpropyl]amino]methyl)amino]-3-oxobutyl]carbamoyl)-3-azabicyclo[3.1.0]hex-3-yl]-2-oxoethyl]carbamate; Hepacivirus C [Chen 2008]
- 0.000008 mM for 12-cyclohexyl-11,14-dioxo-2,6-dioxa-10,13-diazatricyclo[14.3.1.17,10]henicosa-1(19),16(20),17-triene-9-carboxylic acid ((([1-(dimethylcarbamoylphenylmethyl)carbamoyl]methyl)aminooxalyl)butyl)amide (S-isomer); Hepacivirus C [Chen 2006]
- 0.000009 mM for [1-[2-(2-carbamoyl-1-cyclobutylmethyl-2-oxo-ethylcarbamoyl)-6,6-dichloro-3-aza-bicyclo[3.1.0]hexane-3-carbonyl]-2,2-dimethyl-propyl]-carbamic acid tert-butyl ester; Hepacivirus C [Chen 2008]
- 0.00001 mM for (2-[3-[(12-cyclohexyl-11,14-dioxo-2,6-dioxa-10,13-diazatricyclo-[14.3.1.17,10]henicosa-1(19),16(20),17-triene-9-carbonyl)amino]-2-oxohexanoylamino]acetylamino)phenylacetic acid; Hepacivirus C [Chen 2006]
- 0.00001 mM for 1,1-dimethylethyl [1(S)-[[(1R,5S)-2-[[[1-[2-[[2-[[2-(dimethylamino)-2-oxo-1(S)-phenylethyl]amino]-2-oxoethyl]amino]-1,2-dioxoethyl]pentyl]amino]carbonyl]-6,6-dimethyl-3-azabicyclo-[3.1.0]hexan-3-yl]carbonyl]-2,2-dimethylpropyl]carbamate; Hepacivirus C [Bogen 2006]
- 0.00001 mM for 12-cyclohexyl-11,14-dioxo-2-oxa-6-thia-10,13-diazatricyclo-[14.3.1.17,10]henicosa-1(19),16(20),17-triene-9-carboxylic acid((([1-(dimethylcarbamoylphenylmethyl)carbamoyl]methyl)aminooxalyl)butyl)amide; Hepacivirus C [Chen 2006]
- 0.00001 mM for 2-methylpropyl [1(S)-[[(3aR,6aR)-4(S)-[[[1-[2-[[2-[[2-(dimethylamino)-2-oxo-1(S)-phenylethyl]amino]-2-oxoethyl]-amino]-1,2-dioxoethyl]butyl]amino]carbonyl]hexahydro-2,2-dimethyl-5H-furo[2,3-c]pyrrol-5-yl]carbonyl]-2,2-dimethylpropyl]carbamate; Hepacivirus C [Bogen 2006]
- 0.00001 mM for 2-methylpropyl [1(S)-cyclohexyl-2-[2(S)-[[[1-[2-[[2-[[2-(dimethylamino)-2-oxo-1(S)-phenylethyl]amino]-2-oxoethyl]-amino]-1,2-dioxoethyl]butyl]amino]carbonyl]-6,6-dimethyl-3-azabicyclo[3.1.0]hex-3-yl]-2-oxoethyl]carbamate; Hepacivirus C [Bogen 2006]
- 0.000015 mM for 1,1-dimethylethyl[1-cyclohexyl-2-[(1S,5R)-6,6-dichloro-2(S)-[[[1-[2-[[2-[[2-(dimethylamino)-2-oxo-1(S)-phenylethyl]amino]-2-oxoethyl]amino]-1,2-dioxoethyl]-butyl]amino]carbonyl]-3-azabicyclo[3.1.0]hexan-3-yl]-2-oxoethyl]carbamate; Hepacivirus C [Chen 2008]
- 0.000015 mM for 12-tert-butyl-11,14-dioxo-2,6-dioxa-10,13-diazatricyclo[14.3.1.17,10]henicosa-1(19),16(20),17-triene-9-carboxylic acid ((([1-(dimethylcarbamoylphenylmethyl)carbamoyl]methyl)aminooxalyl)butyl)amide; Hepacivirus C [Chen 2006]
- 0.000015 mM for 2-methylpropyl [1(S)-[[(3aR,6aS)-1(S)-[[[1-[2-[[2-[[2-(dimethylamino)-2-oxo-1(S)-phenylethyl]amino]-2-oxoethyl]-amino]-1,2-dioxoethyl]butyl]amino]carbonyl]hexahydro-5,5-dimethylcyclopenta[c]pyrrol-2(1H)-yl]carbonyl]-2,2-dimethylpropyl]carbamate; Hepacivirus C [Bogen 2006]
- 0.000015 mM for 6,6-dichloro-3-[2-cyclohexyl-2-(3-cyclohexyl-ureido)-acetyl]-3-aza-bicyclo[3.1.0]hexane-2-carboxylic acid(2-carbamoyl-1-cyclobutylmethyl-2-oxo-ethyl)-amide; Hepacivirus C [Chen 2008]
- 0.000016 mM for (2-[3-[(12-cyclohexyl-5,5-dimethyl-11,14-dioxo-2,6-dioxa-10,-13-diazatricyclo[14.3.1.17,10]henicosa-1(19),16(20),17-triene-9-carbonyl)amino]-2-oxohexanoylamino]acetylamino)phenylacetic acid tert-butyl ester; Hepacivirus C [Chen 2006]
- 0.000017 mM for 12-tert-butyl-5,5-dimethyl-11,14-dioxo-2,6-dioxa-10,13-diazatricyclo[14.3.1.17,10]henicosa-1(19),16(20),17-triene-9-carboxylic acid ((([1-(dimethylcarbamoylphenylmethyl)carbamoyl]methyl)-aminooxalyl)butyl)amide; Hepacivirus C [Chen 2006]
- 0.000019 mM for 12-isopropyl-5,5-dimethyl-11,14-dioxo-2,6-dioxa-10,13-diazatricyclo[14.3.1.17,10]henicosa-1(19),16(20),17-triene-9-carboxylic acid ((([1-(dimethylcarbamoylphenylmethyl)carbamoyl]-methyl)aminooxalyl)butyl)amide; Hepacivirus C [Chen 2006]
- 0.000019 mM for N-[(2-methylpropoxy)carbonyl]-(S)-tert-leucyl-n-[1-[2-[[2-[[2-(dimethylamino)-2-oxo-1(S)-phenylethyl]amino]-2-oxoethyl]amino]-1,2-dioxoethyl]butyl]-4(R)-(1,1-dimethylethoxy)-(S)-prolinamide; Hepacivirus C [Bogen 2006]
- 0.00002 mM for 1,1-dimethylethyl [2-[(1S,5R)-2(S)-[[[1-(2-amino-1,2-dioxoethyl)butyl]amino]carbonyl]-6,6-dichloro-3-azabicyclo[3.1.0]hexan-3-yl]-1(S)-cyclohexyl-2-oxoethyl]-carbamate; Hepacivirus C [Chen 2008]
- 0.000028 mM for 2-methylpropyl [1-cyclohexyl-2-[3(S)-[[[1-[2-[[2-[[2-(dimethylamino)-2-oxo-1-phenylethyl]amino]-2-oxoethyl]amino]-1,2-dioxoethyl]butyl]amino]carbonyl]-6,10-dithia-2-azaspiro[4.5]-decan-2-yl]-2-oxoethyl]carbamate; Hepacivirus C [Bogen 2006]
- 0.00003 mM for 11-cyclohexyl-10,13-dioxo-2,5-dioxa-9,12-diazatricyclo[13.3.1.16,9]icosa-1(18),15(19),16-triene-8-carboxylic acid ((([1-(dimethylcarbamoylphenylmethyl)carbamoyl]methyl)aminooxalyl)-butyl)amide; Hepacivirus C [Chen 2006]
- 0.00003 mM for 3-[2-(3-tert-butyl-ureido)-2-indan-2-yl-acetyl]-6,6-dichloro-3-aza-bicyclo[3.1.0]hexane-2-carboxylic acid(2-carbamoyl-1-cyclobutylmethyl-2-oxo-ethyl)-amide; Hepacivirus C [Chen 2008]
- 0.000036 mM for 6-benzenesulfonyl-12-cyclohexyl-11,14-dioxo-2-oxa-6,10,13-triazatricyclo[14.3.1.17,10]henicosa-1(19),16(20),17-triene-9-carboxylic acid ((([1-(dimethylcarbamoylphenylmethyl)carbamoyl]-methyl)aminooxalyl)butyl)amide; Hepacivirus C [Chen 2006]
- 0.00004 mM for 12-indan-2-yl-11,14-dioxo-2,6-dioxa-10,13-diazatricyclo[14.3.1.17,10]henicosa-1(19),16(20),17-triene-9-carboxylic acid ((([1-(dimethylcarbamoylphenylmethyl)carbamoyl]methyl)aminooxalyl)butyl)amide; Hepacivirus C [Chen 2006]
- 0.000044 mM for (2-[3-[(12-cyclohexyl-11,14-dioxo-2,6-dioxa-10,13-diazatricyclo-[14.3.1.17,10]henicosa-1(19),16(20),17-triene-9-carbonyl)amino]-2-oxohexanoylamino]acetylamino)phenylacetic acid tert-butyl ester; Hepacivirus C [Chen 2006]
- 0.000046 mM for 5,5-dimethyl-11,14-dioxo-12-phenyl-2,6-dioxa-10,13-diazatricyclo[14.3.1.17,10]henicosa-1(19),16(20),17-triene-9-carboxylic acid ((([1-(dimethylcarbamoylphenylmethyl)carbamoyl]-methyl)aminooxalyl)butyl)amide; Hepacivirus C [Chen 2006]
- 0.00006 mM for 12-cyclohexyl-11,14-dioxo-2,6-dioxa-10,13-diazatricyclo[14.3.1.17,10]henicosa-1(19),16(20),17-triene-9-carboxylic acid (([1-(2-hydroxy-1-phenylethylcarbamoyl)methyl]aminooxalyl)butyl)-amide; Hepacivirus C [Chen 2006]
- 0.00006 mM for [2-[2-(2-carbamoyl-1-cyclobutylmethyl-2-oxo-ethylcarbamoyl)-6,6-dichloro-3-aza-bicyclo[3.1.0]hex-3-yl]-1-indan-2-yl-2-oxo-ethyl]-carbamic acid tert-butyl ester; Hepacivirus C [Chen 2008]
- 0.000065 mM for 2,2,2-trifluoro-1,1-dimethylethyl[2-[(1S,5R)-2(S)-[[[3-amino-1-(cyclobutylmethyl)-2,3-dioxopropyl]amino]-carbonyl]-6,6-dichloro-3-azabicyclo[3.1.0]hexan-3-yl]-1(S)-cyclohexyl-2-oxoethyl]carbamate; Hepacivirus C [Chen 2008]
- 0.00007 mM for 12-sec-butyl-5,5-dimethyl-11,14-dioxo-2,6-dioxa-10,13-diazatricyclo[14.3.1.17,10]henicosa-1(19),16(20),17-triene-9-carboxylic acid ((([1-(dimethylcarbamoylphenylmethyl)carbamoyl]-methyl)aminooxalyl)butyl)amide; Hepacivirus C [Chen 2006]
- 0.0001 mM for (1S,5R)-6,6-dichloro-3-[cyclohexyl[[[(1,1-dimethylethyl)amino]carbonyl]amino]acetyl]-N-[1-[1,2-dioxo-2-(2-propenylamino)ethyl]butyl]-3-azabicyclo[3.1.0]hexan-2(S)-carboxamide; Hepacivirus C [Chen 2008]
- 0.00012 mM for 2-methylpropyl [1-cyclohexyl-2-[2-[[[1-[2-[[2-[[2-(dimethylamino)-2-oxo-1-phenylethyl]amino]-2-oxoethyl]amino]-1,2-dioxoethyl]butyl]amino]carbonyl]-4(S)-[(1,1-dimethylethyl)thio]-1-pyrrolidinyl]-2-oxoethyl]carbamate; Hepacivirus C [Bogen 2006]
- 0.00013 mM for 12-tert-butyl-11,14-dioxo-2,6-dioxa-10,13-diazatricyclo[14.3.1.17,10]henicosa-1(19),16(20),17-triene-9-carboxylic acid ((([1-(dimethylcarbamoylphenylmethyl)carbamoyl]methyl)aminooxalyl)butyl)amide; Hepacivirus C [Chen 2006]
- 0.00014 mM for N-[(2-methylpropoxy)carbonyl]-(S)-tert-leucyl-N-[1(S)-[2-[[2-[[2-(dimethylamino)-2-oxo-1-phenylethyl]amino]-2-oxoethyl]-amino]-1,2-dioxoethyl]butyl]-4(R)-methyl-(S)-prolinamide; Hepacivirus C [Bogen 2006]
- 0.00022 mM for 12-cyclohexyl-5,5-dimethyl-11,14-dioxo-2,6-dioxa-10,13-diazatricyclo[14.3.1.17,10]henicosa-1(19),16(20),17-triene-9-carboxylic acid (1-aminooxalylbutyl)amide; Hepacivirus C [Chen 2006]
- 0.00031 mM for 12-cyclohexyl-11,14-dioxo-2,6-dioxa-10,13-diazatricyclo[14.3.1.17,10]henicosa-1(19),16(20),17-triene-9-carboxylic acid ((([1-(cyanophenylmethyl)carbamoyl]methyl)aminooxalyl)butyl)-amide; Hepacivirus C [Chen 2006]
- 0.0005 mM for 12-cyclohexyl-11,14-dioxo-2,6-dioxa-10,13-diazatricyclo[14.3.1.17,10]henicosa-1(19),16(20),17-triene-9-carboxylic acid ((([1-(dimethylcarbamoylphenylmethyl)carbamoyl]methyl)aminooxalyl)butyl)amide (R-isomer); Hepacivirus C [Chen 2006]
- 0.00053 mM for 12-cyclohexyl-5,5-dimethyl-11,14-dioxo-2,6-dioxa-10,13-diazatricyclo[14.3.1.17,10]henicosa-1(19),16(20),17-triene-9-carboxylic acid (1-allylaminooxalylbutyl)amide; Hepacivirus C [Chen 2006]
- 0.0009 mM for 1,1-dimethylethyl [1-cyclohexyl-2-[(1S,5R)-6,6-dichloro-2(S)-[[[1-[1,2-dioxo-2-(2-propenylamino) ethyl]butyl]-amino]carbonyl]-3-azabicyclo[3.1.0]hexan-3-yl]-2-oxoethyl]carbamate; Hepacivirus C [Chen 2008]
- 0.00205 mM for 4-phenylphenacetyl-L-Lys-L-Lys-agmatine (at pH 8.0 in Tris-HCl (10 mM), CHAPS (1 mM) and glycerol (20% v/v), at 25°C); West Nile virus [Lim 2011]
- 0.0033 mM for 12-cyclohexyl-6,6,11,14-tetraoxo-2-oxa-6lambda6-thia-10,13-diazatricyclo[14.3.1 .17,10]henicosa-1(19),16(20),17-triene-9-carboxylic acid ((([1-(dimethylcarbamoylphenylmethyl)carbamoyl]methyl)-aminooxalyl)butyl)amide; Hepacivirus C [Chen 2006]
- 0.01 mM for N-[(2-methylpropoxy)carbonyl]cyclohexylglucyl-N-[1-[2-[[2-[[2-(dimethylamino)-2-oxo-1(S)-phenylethyl]amino]-2-oxoethyl]-amino]-1,2-dioxoethyl]butyl]prolinamide; Hepacivirus C [Bogen 2006]
- 0.02 mM for N2-(biphenyl-4-ylacetyl)-L-lysyl-N-[(2E)-4-carbamimidamidobut-2-en-1-yl]-L-lysinamide (at pH 8.0 in Tris-HCl (10 mM), CHAPS (1 mM) and glycerol (20% v/v), at 25°C); West Nile virus [Lim 2011]
- 0.0612 mM for N-[(2S)-6-amino-1-[(3S)-3-(carbamimidamidomethyl)pyrrolidin-1-yl]-1-oxohexan-2-yl]-N2-(biphenyl-4-ylacetyl)-L-lysinamide (at pH 8.0 in Tris-HCl (10 mM), CHAPS (1 mM) and glycerol (20% v/v), at 25°C); West Nile virus [Lim 2011]

References:
[Xu 1997] Xu, J.; Mendez, E.; Caron, P.R.; Lin, C.; Murcko, M.A.; Collett, M.S.; Rice, C.M. Bovine viral diarrhea virus NS3 serine proteinase: polyprotein cleavage sites, cofactor requirements, and molecular model of an enzyme essential for pestivirus replication (1997), J. Virol., 71, 5312-5322.
[Tautz 1997] Tautz, N.; Elbers, K.; Stoll, D.; Meyers, G.; Thiel, H.J. Serine protease of pestiviruses: determination of cleavage sites (1997), J. Virol., 71, 5415-5422.
[Deng 1992] Deng, R.; Brock, K.V. Molecular cloning and nucleotide sequence of a pestivirus genome, noncytopathic bovine viral diarrhea virus strain SD-1 (1992), Virology, 191, 867-869.
[Tautz 2000] Tautz, N.; Kaiser, A.; Thiel, H.J. NS3 serine protease of bovine viral diarrhea virus: characterization of active site residues, NS4A cofactor domain, and protease-cofactor interactions (2000), Virology, 273, 351-363.
[Chen 2006] Chen, K.X.; Njoroge, F.G.; Arasappan, A.; Venkatraman, S.; Vibulbhan, B.; Yang, W.; Parekh, T.N.; Pichardo, J.; Prongay, A.; Cheng, K.C.; Butkiewicz, N.; Yao, N.; Madison, V.; Girijavallabhan, V. Novel potent hepatitis C virus NS3 serine protease inhibitors derived from proline-based macrocycles (2006), J. Med. Chem., 49, 995-1005.
[Wiskerchen 1991] Wiskerchen, M.; Collett, M.S. Pestvirus gene expression: protein p80 of bovine viral diarrhea virus is a proteinase involved in polyprotein processing (1991), Virology, 184, 341-350.
[Zuo 2007] Zuo, G.; Li, Z.; Chen, L.; Xu, X. Activity of compounds from Chinese herbal medicine Rhodiola kirilowii (Regel) Maxim against HCV NS3 serine protease (2007), Antiviral Res., 76, 86-92.
[Li 2007] Li, X.; Zhang, W.; Qiao, X.; Xu, X. Prediction of binding for a kind of non-peptic HCV NS3 serine protease inhibitors from plants by molecular docking and MM-PBSA method (2007), Bioorg. Med. Chem., 15, 220-226.
[Chen 2008] Chen, K.X.; Vibulbhan, B.; Yang, W.; Cheng, K.C.; Liu, R.; Pichardo, J.; Butkiewicz, N.; Njoroge, F.G. Potent and selective small molecule NS3 serine protease inhibitors of Hepatitis C virus with dichlorocyclopropylproline as P2 residue (2008), Bioorg. Med. Chem., 16, 1874-1883.
[Beran 2007] Beran, R.K.; Serebrov, V.; Pyle, A.M. The serine protease domain of hepatitis C viral NS3 activates RNA helicase activity by promoting the binding of RNA substrate (2007), J. Biol. Chem., 282, 34913-34920.
[Bogen 2006] Bogen, S.L.; Arasappan, A.; Bennett, F.; Chen, K.; Jao, E.; Liu, Y.T.; Lovey, R.G.; Venkatraman, S.; Pan, W.; Parekh, T.; Pike, R.E.; Ruan, S.; Liu, R.; Baroudy, B.; Agrawal, S.; Chase, R.; Ingravallo, P.; Pichardo, J.; Prongay, A.; Brisson, J.M.; Hsieh, T.Y.; Cheng, K.C.; Kemp, S.J.; Levy, O.E.; Lim-Wilby, M.; Tamura, S.Y.; Saksena, A.K.; Girijavallabhan, V.; Njoroge, F.G. Discovery of SCH446211 (SCH6): a new ketoamide inhibitor of the HCV NS3 serine protease and HCV subgenomic RNA replication (2006), J. Med. Chem., 49, 2750-2757.
[Chernov 2008] Chernov, A.V.; Shiryaev, S.A.; Aleshin, A.E.; Ratnikov, B.I.; Smith, J.W.; Liddington, R.C.; Strongin, A.Y. The two-component NS2B-NS3 proteinase represses DNA unwinding activity of the West Nile virus NS3 helicase (2008), J. Biol. Chem., 283, 17270-17278.
[Condotta 2010] Condotta, S.A.; Martin, M.M.; Boutin, M.; Jean, F. Detection and in-cell selectivity profiling of the full-length West Nile virus NS2B/NS3 serine protease using membrane-anchored fluorescent substrates (2010), Biol. Chem., 391, 549-559.
[Lim 2011] Lim, H.A.; Joy, J.; Hill, J.; San Brian Chia, C. Novel agmatine and agmatine-like peptidomimetic inhibitors of the West Nile virus NS2B/NS3 serine protease (2011), Eur. J. Med. Chem., 46, 3130-3134.
[Lamp 2013] Lamp, B.; Riedel, C.; Wentz, E.; Tortorici, M.A.; Ruemenapf, T. Autocatalytic cleavage within classical swine fever virus NS3 leads to a functional separation of protease and helicase (2013), J. Virol., 87, 11872-11883.
[Riedel 2012] Riedel, C.; Lamp, B.; Heimann, M.; Koenig, M.; Blome, S.; Moennig, V.; Schuettler, C.; Thiel, H.J.; Ruemenapf, T. The core protein of classical Swine Fever virus is dispensable for virus propagation in vitro (2012), PLoS Pathog., 8, e1002598.
[Zheng 2017] Zheng, F.; Lu, G.; Li, L.; Gong, P.; Pan, Z. Uncoupling of protease trans-cleavage and helicase activities in pestivirus NS3 (2017), J. Virol., 91, e01094-17 .
[Dubrau 2017] Dubrau, D.; Tortorici, M.A.; Rey, F.A.; Tautz, N. A positive-strand RNA virus uses alternative protein-protein interactions within a viral protease/cofactor complex to switch between RNA replication and virion morphogenesis (2017), PLoS Pathog., 13, e1006134 .